Biosynthesis of longicatenamide B, longicatenamide C, longicatenamide A, longicatenamide D in Streptomyces sp.

Organism: Streptomyces sp. (NCBI taxon 1931)
Biosynthetic class: NRPS, Type I
Locus: MW560484.1, positions 1-50466. Evidence linking the locus to the compound: Enzymatic assays
Annotation: completeness unknown, quality questionable.

Compounds
- longicatenamide B: SMILES CC(C)CCC[C@@H]1NC(=O)CNC(=O)[C@@H](CC2=C[NH]C3=CC=CC=C23)NC(=O)[C@H](CCC(=O)O)NC(=O)[C@@H](CCCN)NC(=O)[C@@H](C(C)C)NC1=O; bioactivity: antibacterial; database ids npatlas:NPA033281
- longicatenamide C: SMILES CC(C)CCC[C@@H]1NC(=O)CNC(=O)[C@@H](CC2=C[NH]C3=CC=CC=C23)NC(=O)[C@H]([C@H](O)CC(=O)O)NC(=O)[C@@H](CCCN)NC(=O)[C@H](C(C)C)NC1=O; bioactivity: antibacterial; database ids npatlas:NPA033282
- longicatenamide A: SMILES CC(C)CCC[C@@H]1NC(=O)CNC(=O)[C@@H](CC2=C[NH]C3=CC=CC=C23)NC(=O)[C@H]([C@H](O)CC(=O)O)NC(=O)[C@@H](CCCN)NC(=O)[C@@H](C(C)C)NC1=O; bioactivity: antibacterial; database ids npatlas:NPA033280
- longicatenamide D: SMILES CC(C)CCC[C@@H]1NC(=O)CNC(=O)[C@@H](CC2=C[NH]C3=CC=CC=C23)NC(=O)[C@H](CCC(=O)O)NC(=O)[C@@H](CCCN)NC(=O)[C@H](C(C)C)NC1=O; bioactivity: antibacterial; database ids npatlas:NPA033283

Genes, in cluster order
- QUJ09148.1: Lon1
- QUJ09149.1: Lon2. predicted role: biosynthetic, additional
- QUJ09150.1: Lon3. predicted role: biosynthetic, additional
- QUJ09151.1: Lon4. predicted role: biosynthetic, additional; domain order Aminotran_1_2
- QUJ09152.1: Lon5
- QUJ09153.1: Lon6
- QUJ09154.1: Lon7. predicted role: biosynthetic, additional; domains HMGL-like
- QUJ09155.1: Lon8
- QUJ09156.1: Lon9
- QUJ09157.1: Lon10. predicted role: transport
- QUJ09158.1: Lon11
- QUJ09159.1: Lon12. predicted role: biosynthetic; domains HMGL-like
- QUJ09160.1: Lon13
- QUJ09161.1: Lon14
- QUJ09162.1: Lon15. predicted role: biosynthetic, additional; domain order Aminotran_1_2
- QUJ09163.1: Lon16. predicted role: biosynthetic, additional; domain order TauD
- QUJ09164.1: Lon17. predicted role: transport
- QUJ09165.1: Lon18. predicted role: biosynthetic, additional
- QUJ09166.1: Lon19. predicted role: biosynthetic; domain order Condensation_LCL - AMP-binding - PCP - Condensation_LCL - AMP-binding - PCP
- QUJ09167.1: Lon20. predicted role: biosynthetic; domain order Condensation_LCL - AMP-binding - PCP - Epimerization - TIGR01720 - Condensation_DCL - AMP-binding - PCP - Epimerization - TIGR01720 - Condensation_DCL - AMP-binding - PCP
- QUJ09168.1: Lon21. predicted role: biosynthetic; domain order Condensation_LCL - AMP-binding - PCP - Epimerization
- QUJ09169.1: Lon22
- QUJ09170.1: Lon23. predicted role: biosynthetic, additional; domain order TauD
- QUJ09171.1: Lon24. predicted role: biosynthetic, additional
- QUJ09172.1: Lon25
- QUJ09173.1: Lon26

References: PMID 33886165